MNXR130812: D-stereospecific aminopeptidase

Reaction: D-alanine (MNXM1105731) + D-alanyl-D-alanine (MNXM1364010) = D-Alanyl-D-alanyl-D-alanine (MNXM164706) + H2O (WATER)
Mass and charge balanced.
Compounds:
- D-alanine (MNXM1105731; chebi:57416), C3H7NO2, charge 0, SMILES C[C@@H]([NH3+])C(=O)[O-]
- D-alanyl-D-alanine (MNXM1364010; chebi:57822), C6H12N2O3, charge 0, SMILES C[C@@H]([NH3+])C(=O)N[C@H](C)C(=O)[O-]
- D-Alanyl-D-alanyl-D-alanine (MNXM164706; sabiorkM:27014), C9H17N3O4, charge 0, SMILES C[C@@H](N)C(O)=N[C@H](C)C(O)=N[C@H](C)C(=O)O
- H2O (WATER; mnx:WATER), H2O, charge 0, SMILES [H]O[H]
EC numbers: 3.4.11.19 (D-stereospecific aminopeptidase)

The same reaction in each source database:
- SABIO-RK 11811: H2O + D-Alanyl-D-alanyl-D-alanine = D-Alanine + D-Alanyl-D-alanine
